Protoporphyrin-IX biosynthesis in Mycobacterium sp. (strain KMS)

Class: Porphyrin-containing compound metabolism

Sub-pathway: 5-aminolevulinate from L-glutamyl-tRNA(Glu)
Step 1 of 2: Glutamyl-tRNA reductase, gene hemA (Mkms_0689), UniProt A1UAP7, EC 1.2.1.70
  (S)-4-amino-5-oxopentanoate + tRNA(Glu) + NADP(+) = L-glutamyl-tRNA(Glu) + NADPH + H(+) [RHEA:12344]
  Function: Catalyzes the NADPH-dependent reduction of glutamyl-tRNA(Glu) to glutamate 1-semialdehyde (GSA).
  Evidence for the pathway: by sequence model
Step 2 of 2: Glutamate-1-semialdehyde 2,1-aminomutase, gene hemL (Mkms_0703), UniProt A1UAR1, EC 5.4.3.8
  (S)-4-amino-5-oxopentanoate = 5-aminolevulinate [RHEA:14265]
  Cofactors: pyridoxal 5'-phosphate
  Location: Cytoplasm
  Evidence for the pathway: by sequence model

Sub-pathway: coproporphyrinogen-III from 5-aminolevulinate
Step 4 of 4: Uroporphyrinogen decarboxylase, gene hemE (Mkms_2258), UniProt A1UF48, EC 4.1.1.37
  uroporphyrinogen III + 4 H(+) = coproporphyrinogen III + 4 CO2 [RHEA:19865]
  Location: Cytoplasm
  Evidence for the pathway: by sequence model
